ent-kaur-16-ene,[reduced NADPH---hemoprotein reductase]:oxygen oxidoreductase (hydroxylating)
KEGG reaction R10066

Equation
ent-Kaurene + 3 [Reduced NADPH---hemoprotein reductase] + 3 Oxygen <=> Kaur-16-en-18-oic acid + 3 [Oxidized NADPH---hemoprotein reductase] + 4 H2O

Compounds
- H2O (C00001, H2O)
- Oxygen (C00007, O2)
- [Reduced NADPH---hemoprotein reductase] (C03024)
- [Oxidized NADPH---hemoprotein reductase] (C03161)
- ent-Kaurene (C06090, C20H32)
- Kaur-16-en-18-oic acid (C11874, C20H30O2)

Substrate-product pairs
- ent-Kaurene / Kaur-16-en-18-oic acid (RC01952)

Enzymes
- ent-kaurene monooxygenase (EC 1.14.14.86)
- Transferred to 1.14.14.86 (EC 1.14.13.78)

Orthologs
- ent-kaurene oxidase (GA3, CYP701, K04122): Arabidopsis GA3
- ent-kaurene oxidase (CYP503, K21292)

Comment
- three-step reaction (see R06291+R06292+R06293)

Cross-references
- RHEA: 32326
